Text mining of the figure suggests these Homo sapiens genes: SET, KRAS, PIK3CA, RPTOR, EP300, MDM2, CDKN2A, CCND2, MYC, MDM4, CDKN2B, CDK6, ATM, BRCA1, RB1, ERBB3, PTEN, FOXO3, ERBB4, TSC2, TSC1, MTOR, PIK3R1, PDGFRA, CASP8, BCL2, PDGFRB, BRAF, FOS, PRG4, PHF24, PI3

Caption: (A) The two co-occurring pathways in PDAC that are predicted to drive oncogenesis based on the mutational landscape representing two common driver pathways. (B) Alterations in p53 and cell cycle checkpoint pathways. p-value = C-PDAC vs Other subtypes, calculated using Fisher's exact test. Red indicates activating genetic alterations whereas blue indicates inactivating alterations. Darker shades correspond to higher alteration frequencies. Each node within the pathway represent a gene and the highlighted segments within each node and the percentage representing the alteration in the three PDAC subtype: C-PDAC, QM-PDAC and EL-PDAC from left, centre, and right, respectively. (C) The pattern of genetic alteration in selected genes that encode proteins involved in the p53 and cell cycle checkpoint pathways. (D) Alterations in the MAPK, RTKs and PI3K signaling pathways. p-values = QM-PDAC vs Other subtypes, calculated using Fisher's exact test. The connectivity of network components was extracted from Reactome Pathways, BioGrid and the literature. (E) The pattern of genetic alterations in selected genes that encode components of the MAPK and PI3K-mTOR pathways.
Paper: Integrative landscape of dysregulated signaling pathways of clinically distinct pancreatic cancer subtypes. Musalula Sinkala, et al. Oncotarget. 2018 Jun 26;9(49):29123-29139. PMC6044387, F5
Pathway figure: The two co-occurring pathways in PDAC that are predicted to drive oncogenesis based on the mutational landscape representing two common driver pathways
